Pyribencarb
KEGG compound C22042

Properties
  Formula: C18H20ClN3O3
  Exact mass: 361.1193
  Mol weight: 361.82

Classification
  Pesticides > Pesticides > Fungicides > Carbamate fungicides
  Pesticides > Pesticides > Fungicides > Pyridine fungicides
  Pesticides > Pesticides > Fungicides > Strobilurin fungicides

Cross-references
  CAS: 799247-52-2
  PubChem: 384585102
  ChEBI: 83261
